Pathway figure: Sensing danger through a “finger”
Paper: Sensing danger through a “finger”. Xiaojing Ma. J Exp Med. 2018 Dec 3;215(12):2969-2971. PMC6279409, F2
Text mining of the figure suggests these Homo sapiens genes: CD4, MYD88, 108348016, CNBP
Text mining of the figure suggests these Mus musculus genes: Cd4, Myd88, Cnbp, Il12b

Caption: Cnbp regulates IL-12β gene transcription, IL-12 production, and Th1 immunity. Cnbp resides in the cytosol of macrophages and translocates to the nucleus in response to diverse microbial pathogens and pathogen-derived products through the TLR–MyD88–IRAK–TAK1 signaling pathway. Cnbp has a selective ability to control the activation of c-Rel, a key driver of IL-12β gene transcription. The nuclear translocation and DNA binding activity of c-Rel require Cnbp. Furthermore, Cnbp itself binds the IL-12β promoter. Principally through its IL-12–augmenting activity in APCs, Cnbp enhances the Th1-mediated IFN-γ response to acute toxoplasmosis to control parasite replication.
